BZIP17 regulon
Arabidopsis thaliana, AGRIS AtRegNet

Regulator gene: AT2G40950, Basic-leucine zipper (bZIP) transcription factor family protein

Targets (3):
- C4H (AT2G30490), cinnamate-4-hydroxylase: direct, Taylor-Teeples et al. 2014, PMID 25533953
- ATE2F2 (AT1G47870), winged-helix DNA-binding transcription factor family protein: direct, Taylor-Teeples et al. 2014, PMID 25533953
- AT4G35160, O-methyltransferase family protein: direct, Taylor-Teeples et al. 2014, PMID 25533953
